Organism: Homo sapiens
Source: miRTarBase
Content: experimentally tested microRNA to target interactions; genes are those of the organism named

Repressed targets with strong evidence (5):
- YAP1 (Yes1 associated transcriptional regulator): Luciferase reporter assay, Western blotting, qRT-PCR (site GGGGCUGGGGGAAGUGAGCCUGU); PMID 35173533
- KLF12 (KLF transcription factor 12): Luciferase reporter assay, Western blotting, qRT-PCR, Flow cytometry (site GUAGUUGAAUAGGAAGAGCCUGU); PMID 33262607
- ZEB1 (zinc finger E-box binding homeobox 1): GFP reporter assay, Western blot; PMID 28286418
- FIS1 (fission, mitochondrial 1): ChIP-seq, Immunoblot, LacZ reporter assay, qRT-PCR; PMID 22510686
- SMAD2 (SMAD family member 2): GFP reporter assay, Western blot (site UU UCUAGUAUCUUACAGCCUGAU, U U UCUAGUAUCUUACCGAGCUAU); PMID 28286418

Weak evidence from CLASH, PMID 23622248 (767):
GANAB, SKI, LAMB2, MICOS10, CAMLG, TARS2, HSP90AA1, MYO9B, IL2, DCTN5, CASP7, STT3A, MRPS24, YWHAZ, UBQLN4, POLR2A, HSPBP1, MFSD12, BUD23, TRIM28, PIN1, FURIN, ZNF792, BACE2, SYNE2,
MAP4, ACADS, RPS24, GAPDH, SIPA1L2, SEC11A, HCLS1, PRDX4, M6PR, TUBGCP4, MBOAT7, SLC19A1, RPN2, P4HB, UTRN, HIC2, NUCB1, SLC6A8, TRIM65, CWC22, EXOG, LARP1, PUF60, BRD4, ZNF362,
MCM5, BMS1, LUC7L3, CCDC136, FIZ1, SLC39A13, GOLGA3, NRIP2, HUWE1, CAP1, UBQLN2, UBQLN1, RGP1, POLR3H, SEMA4D, AP1B1, MDH2, SEC16A, RNF11, BLOC1S6, DCBLD1, SETD1B, EMC8, RRP1B, EXOC6B,
YBX1, CAPRIN1, KANSL3, PRMT7, SUCO, HSD17B4, MGAT4B, BRD2, PSMD8, MRPS18B, FUZ, ATP1A1, WDR4, ARL6IP4, STRN, TROAP, HNRNPM, DHX38, DHX40, AMMECR1L, JAG2, TMBIM6, DHX30, IRS4, RRS1,
POLR3K, CREBRF, MT-CO3, SYNGR2, C1QBP, SETD6, LETM1, ZNF383, SLC38A1, VAPB, JMJD6, ZZEF1, GRPEL1, ZFR, BLMH, HLA-C, BCL2L1, RER1, CAMK2D, BAG6, TUT1, PRRC2A, NYNRIN, KNTC1, HMGXB3,
ST3GAL2, CBX6, CHD4, IMPA2, RING1, PPM1G, UCP2, CRTAP, ANAPC7, NDUFV1, SREBF1, XPO7, SCYL1, RNF10, LAMP1, BCAT2, CBX5, PI4KA, FKBP4, ZBTB45, GRIA4, CBR1, DLG5, GTF2H3, NUS1,
ARID3A, UBAC2, UBE2S, ADAM10, SMC4, PHF23, MTR, EIF3A, RPLP0, TMEM9B, MZT2B, DDX6, TMEM170B, CCNK, TLN1, RC3H2, FARSA, ACTA2, TBX1, SLC1A4, DDX28, EHMT1, CDC42, SPECC1L, PRRC2B,
MRM3, PLD6, KREMEN1, MEIS1, H2AZ2, GCN1, SPIRE1, HNRNPH2, CNOT12, BAG5, ELOA, MRPL46, DNMT1, GNL2, POM121, TCHP, DCTN4, SF3B2, SPHK1, CLN8, TBC1D2B, ZNF264, CCDC47, H4C15, SORD,
ACP4, RXRB, UBAP2L, PSMG1, FBRS, ANXA11, PRADC1, CERS5, SEPHS1, CYFIP1, HARS2, HK2, OCRL, CABLES1, MCM7, MKRN2, MSTO1, EFNB3, NADK2, GHITM, NABP2, BTG1, GNB2, PLXNA1, KIF1C,
NOLC1, DNASE1L1, EZH2, URGCP, STIP1, TSEN54, NOMO3, CFL1, PGD, CCDC97, RABL6, AUP1, LRCH4, RNF111, COPS3, SUGP2, FASN, WEE1, COQ8A, GTPBP1, NUCKS1, CHTF18, ATP5PF, NME4, MIEF1,
RFX5, MLX, ZNF121, TM9SF3, MED15, LSM12, RCC2, UBA2, PARP1, TWF2, BAMBI, SRPRA, MSI2, FAM117A, ECHDC2, COX5A, MSL3, AGK, MYSM1, MAP3K10, TTYH3, TNK2, TYMS, SP3, CCS,
NSFL1C, GTF2H4, EIF4A1, EMC6, FBXL18, GLUL, SLC2A1, RRAGD, SNRPD2, PSMC2, TNFRSF12A, TRIM44, RNF167, ZNF354A, DDX54, ADGRE5, DYRK2, PSMC5, GREB1L, PITHD1, AEBP2, GLCE, PPM1A, TET2, RIOK2,
DDX41, ENO1, CHCHD2, RNF115, FAR1, DVL2, UBA52, PRPF31, ZNF226, USP5, ADAR, DHX15, TMEM184B, TULP4, YWHAE, GIGYF1, HSP90AB1, STMN1, SET, IFNAR2, EXOSC2, MACROH2A1, MYG1, HDLBP, CYB5R3,
EIF5B, CLTC, TIPE1, N4BP2L2, GART, GLTP, IRS2, ABCF1, CPSF7, INTS5, TMEM131, PA2G4, ZNF322, KARS1, RCE1, GRIPAP1, RPL21, ADCK2, MARS1, LIN28B, TIMM23, TMEM243, SLK, PRPS1, CASC3,
ARMC6, ENOPH1, TSC22D3, UBL7, MIDEAS, TNRC6B, PLD3, ADA, NOC2L, GOT2, SUPT16H, METTL2B, AP2M1, GTSE1, SEPHS2, SCAP, MDM2, TEX261, APP, PSMC3IP, JADE3, EEF1A1, RPL5, DIMT1, NT5DC2,
MAP7D1, ZFYVE21, ARID1A, MTIF2, FGFBP3, MT-ND6, TAOK2, GPAM, ELK4, TBC1D22A, FLOT1, MAF1, CDC34, TMED9, AARS2, EMD, NEO1, ASXL1, ZC3H7B, CD2AP, WDR26, ANAPC1, MAN2A2, DZANK1, RPLP2,
FLNB, KMT2A, STK10, PGAM1, GNS, DSTN, HECTD3, APRT, FLNA, TMEM161A, GTF3C3, MINDY4, ACLY, LONRF2, AP1G1, ILF2, RPS9, VARS1, FLII, AKAP13, ZMAT5, TPST2, PTGR2, SERPINH1, BLTP1,
MTCH2, FYRD1, MLH3, CAPN15, RBM39, H1-0, HSP90B1, PER1, RAB36, MTHFD1L, ISM2, CLUH, ZSCAN25, XRCC5, LRRC20, DGKA, AGO4, HNRNPC, CHAF1B, PDLIM2, CDCA7L, USP40, PHKA1, SAV1, CDC25A,
ELOVL1, H4C4, ILRUN, IPO5, TKT, DMTN, LBR, MFN2, MYH9, RFTN1, BRI3, AGL, SESN2, KLC2, TENT5A, AMOTL1, G3BP2, RPS23, KDM5C, GPBP1, SRF, MLLT1, BEND3, CDC37L1, ARAP1,
RNF14, PLOD1, CYSTM1, NEK1, AKT1S1, NCS1, MATCAP2, NASP, FAF1, DGAT1, EIF6, TUBB2A, RPS18, PLPBP, ATP11A, AP3D1, ALKBH5, ATN1, PHACTR4, UBTF, ZNF202, ABHD12, PRDX1, SDF4, TCF19,
HNRNPA0, ATP2A2, APLP1, PEG10, NCOR1, COG1, PHTF1, NUDC, GET3, BIRC5, HIPK1, ILF3, CNIH4, TUBB, SRCAP, ADRM1, ELAC2, NIBAN2, TFAM, DGCR6L, MB21D2, RPL28, RNMT, CLEC16A, DIP2A,
GTF2I, MYO5A, RUNX2, MTG1, KMT2C, PDE12, IVD, GFOD1, GATAD2B, DGCR2, BRAT1, HNRNPK, RNASEH1, PKD1, SF3B3, NOM1, ARFGEF2, GTF2B, ZNF48, AARS1, RFWD3, TMOD2, DCLRE1B, PPP2R5A, C19orf12,
EXOSC10, NCAPD2, NPAS2, TBC1D15, AKAP7, PFKL, RPS15, TOMM40, RPL27A, PCNT, HDHD5, HMGN1, GEMIN4, NDUFA13, ATXN7L3, ABL1, IGF2BP1, RBM42, DST, HOXA11, TTC36, SCD, GPATCH4, PRKCD, SALL2,
FAU, SKAP2, HYOU1, BBX, AXIN1, IGF1R, L3MBTL2, HNRNPA3, UPF3A, SNX11, RPS10, NIBAN1, INO80B, MCM3AP, RNF5, FYCO1, ELOB, AMER1, NOTCH3, CKAP5, TSPAN33, UBE2Z, AHDC1, TRAF7, GIT1,
ADRA1A, ALAS1, SLC43A1, SLC4A2, NMD3, RPL36, BRCA1, MDN1, SETD7, ANKRD54, PPP1R26, SURF2, XRCC6, TRIP6, METTL2A, ZSWIM8, HOMER1, SAP18, MEGF8, GNL1, USP30, RAB40C, TIMELESS, ECE1, EIF4B,
RRM2, MED12L, AIFM1, ATXN7L3B, MRPL3, CDS2, SLC10A7, MPP2, HIVEP2, GOLM1, SH2B1, PDXK, PRR14L, EIF4G2, PTRH2, FBXW2, MAST3, REXO1, UTP14C, DDI2, CECR2, PURA, CCNT2, WAC, OPA3,
HNRNPA1, ABHD2, SRSF9, RIMOC1, ABCD4, UQCRQ, WDR5, PHB1, NPEPPS, G3BP1, DHCR24, CNFN, LMNB1, MKI67, NONO, NME8, ZC3H18, NHLRC2, TIMM50, CDX2, TMEM50A, ZFX, AGO1, CD2BP2, CTPS1,
NCAPH, FHIP2B, PKM, KPNB1, NFE2L1, NCOA4, RAD51B, NUFIP2, BAZ2A, HSPA1B, B4GALT1, AUNIP, RPS27L, TUBA1B, POFUT4, NLE1, C1orf21, TNFAIP1, TMF1, EXOC5, SUPT5H, EEF2, TEP1, PMM2, RAB11FIP3,
CHSY3, CHMP7, PSME3, ZNF664, COX8A, ENTPD4, ACTB, HCFC1, GTF3C1, ORC6, PRPF8, ORAI2, CAPZB, RPS14, NOL7, TXLNA, PHLPP1, DCTN3, CEP250, CUL5, PTBP3, CTSD, SPAG9, ENKD1, ASCC2,
ATL2, EEF1AKMT2, TNRC6A, POLDIP3, ITGA5, CADM1, HADHA, PPARGC1B, DNAJA3, REXO4, FEM1A, H2AX, TOP1, PYGB, CLDN7, NDST1, CUTA, SQSTM1, RAB3IP, ITGA9, DCAF1, PHKB, TSPAN6, MSH6, RBMS2,
MCUR1, ARHGDIA, POLG, YY1, TIPIN, AMPD2, THOP1, TMEM98, RTN3, H3C10, HOXC11, TSPAN3, MYO10, CMPK1, DNAJB2, YJU2, RTRAF

Weak evidence from HITS-CLIP, PMID 19536157 (9):
VKORC1, EED, NOA1, RNF19B, RAC3, KLHL26, NDUFV3, PYGO2, LYRM7

Weak evidence from HITS-CLIP, PMID 21572407 (4):
- THAP6 (THAP domain containing 6)
- ANKRD36 (ankyrin repeat domain 36)
- GPR155 (G protein-coupled receptor 155)
- RNF216 (ring finger protein 216)

Weak evidence from HITS-CLIP, PMID 23313552 (8):
- LARS1 (leucyl-tRNA synthetase 1)
- TRAT1 (T cell receptor associated transmembrane adaptor 1)
- DCAF7 (DDB1 and CUL4 associated factor 7)
- LDLR (low density lipoprotein receptor)
- CEMIP2 (cell migration inducing hyaluronidase 2)
- PLAGL2 (PLAG1 like zinc finger 2)
- TOPBP1 (DNA topoisomerase II binding protein 1)
- HEATR5A (HEAT repeat containing 5A)

Weak evidence from HITS-CLIP, PMID 23824327 (27):
ST6GALNAC1, RACGAP1, GCLM, HSPE1-MOB4, GBP6, RASGRP3, SGK3, PNPT1, SCIMP, NME6, ELP2, SS18L1, C2orf68, MOB4, STK40, PAN2, C8orf44-SGK3, ERVMER34-1, ZNF799, NUBPL, BSN, ATP1A2, KLF2, TIMM10, PBOV1,
DNPEP, ZNF557

Weak evidence from HITS-CLIP, PMID 27418678 (3):
MGAT5, TMEM120B, TTLL12

Weak evidence from HITS-CLIP, PMID 28735896 (1):
- ANXA6 (annexin A6)

Weak evidence from PAR-CLIP, PMID 20371350 (5):
- ATF7IP (activating transcription factor 7 interacting protein)
- CNGA4 (cyclic nucleotide gated channel subunit alpha 4)
- EFHC1 (EF-hand domain containing 1)
- LIN7C (lin-7 cell polarity scaffold C)
- PRPS1L1 (phosphoribosyl pyrophosphate synthetase 1 like 1)

Weak evidence from PAR-CLIP, PMID 21572407 (8):
- SLC35F5 (solute carrier family 35 member F5)
- CEP89 (centrosomal protein 89)
- TARBP2 (TARBP2 subunit of RISC loading complex)
- CGAS (cyclic GMP-AMP synthase)
- PREPL (prolyl endopeptidase like)
- ZBTB4 (zinc finger and BTB domain containing 4)
- PCYT1A (phosphate cytidylyltransferase 1A, choline)
- BCAS4 (breast carcinoma amplified sequence 4)

Weak evidence from PAR-CLIP, PMID 22012620 (8):
ACOT9 CLPP DNAAF3 GPR26 PARVB SLC5A2 SNRPD3 ZNF621

Weak evidence from PAR-CLIP, PMID 22291592 (1):
ZNF704

Weak evidence from PAR-CLIP, PMID 23446348 (11):
- IFT38 (intraflagellar transport 38)
- MAT2A (methionine adenosyltransferase 2A)
- FKBP14 (FKBP prolyl isomerase 14)
- SRSF10 (serine and arginine rich splicing factor 10)
- LMOD3 (leiomodin 3)
- FGB (fibrinogen beta chain)
- ZNF8 (zinc finger protein 8)
- ZNF551 (zinc finger protein 551)
- SPRING1 (SREBF pathway regulator in golgi 1)
- NUDT3 (nudix hydrolase 3)
- ZNF347 (zinc finger protein 347)

Weak evidence from PAR-CLIP, PMID 23592263 (8):
CABP4, TOR2A, ATP6V1F, KIF21B, COL23A1, CD3E, APEX1, CCNF

Weak evidence from PAR-CLIP, PMID 24398324 (1):
- PAGR1 (PAXIP1 associated glutamate rich protein 1)

Weak evidence from PAR-CLIP, PMID 26701625 (11):
GINS3, BBC3, GEM, MAP2K7, TOMM40L, LRRC58, SLC7A5, COL18A1, SYNJ2BP, GRB2, R3HDM4

Weak evidence from PAR-CLIP, PMID 27292025 (5):
PMEPA1, TIRAP, UGGT2, WASF2, WDR91

Weak evidence from Sequencing, PMID 20371350 (11):
- EDA2R (ectodysplasin A2 receptor)
- HOXA5 (homeobox A5)
- KCNJ14 (potassium inwardly rectifying channel subfamily J member 14)
- NHSL1 (NHS like 1)
- NUP54 (nucleoporin 54)
- RPS29 (ribosomal protein S29)
- SLC11A2 (solute carrier family 11 member 2)
- SLC16A1 (solute carrier family 16 member 1)
- UBR5 (ubiquitin protein ligase E3 component n-recognin 5)
- YRDC (yrdC N6-threonylcarbamoyltransferase domain containing)
- ZBED4 (zinc finger BED-type containing 4)

microRNA: hsa-miR-484
